L-Olivosyl-oleandolide
KEGG compound C11991

Properties
Formula: C26H44O10
Exact mass: 516.2934
Mol weight: 516.62

Reactions
Oleandolide + dTDP-L-olivose <=> L-Olivosyl-oleandolide + dTDP (R06455)
L-Olivosyl-oleandolide + S-Adenosyl-L-methionine <=> L-Oleandrosyl-oleandolide + S-Adenosyl-L-homocysteine (R06456, EC 2.1.1.239)

Pathways
Biosynthesis of 12-, 14- and 16-membered macrolides (map00522)
Metabolic pathways (map01100)
Biosynthesis of secondary metabolites (map01110)

Modules
Oleandomycin biosynthesis, malonyl-CoA + methylmalonyl-CoA => 8,8a-deoxyoleandolide => oleandomycin (M00775)

Classification
Lipids > PK  Polyketides > PK04 Macrolides and lactone polyketides

Cross-references
PubChem: 14152
LIPIDMAPS: LMPK04000032
NIKKAJI: J2.778.847E
